Reaction: NADH + 2 Oxidized rubredoxin = 2 Reduced rubredoxin + NAD(+)
Not balanced or not checked.
Compounds:
- NADH (MNXM10; chebi:57945), C21H27N7O14P2, charge -2, SMILES NC(=O)C1=CN([C@@H]2O[C@H](COP(=O)([O-])OP(=O)([O-])OC[C@H]3O[C@@H](N4C=NC5=C4N=CN=C5N)[C@H](O)[C@@H]3O)[C@@H](O)[C@H]2O)C=CC1
- Oxidized rubredoxin (MNXM739058; seedM:cpd11681)
- Reduced rubredoxin (MNXM739110; seedM:cpd11651)
- NAD(+) (MNXM8; chebi:57540), C21H26N7O14P2, charge -1, SMILES NC(=O)C1=CC=C[N+]([C@@H]2O[C@H](COP(=O)([O-])OP(=O)([O-])OC[C@H]3O[C@@H](N4C=NC5=C4N=CN=C5N)[C@H](O)[C@@H]3O)[C@@H](O)[C@H]2O)=C1

The same reaction in each source database:
- ModelSEED: NAD + 2 Reduced rubredoxin = NADH + H+ + 2 Oxidized rubredoxin

Names: rubredoxin:NAD+ oxidoreductase

Source identifiers: ModelSEED rxn39316
MetaNetX MNXR182888
